Organism: Homo sapiens

Steps:

1. lactose + H2O → beta-D-galactose + beta-D-glucose
Equation: H2O + lactose -> beta-D-galactose + beta-D-glucose
Compartment: cytosol
Catalyst: beta-galactosidase precursor (GLB1L3) [beta-galactosidase complex] | Beta-galactosidase (GLB1) [lysosome] | lactase phlorizin hydrolase precursor lactase glycosylceramidase//lactase//phlorizin hydrolase (HS15753-MONOMER) (EC 3.2.1.23)

Members (3): GLB1, GLB1L3, HS15753-MONOMER

Pathway: lactose degradation III
HumanCyc (Pathway Commons 12) BGALACT-PWY